MNXR178020: tetrathionate synthase

Reaction: 2 thiosulfate + 2 an oxidized c-type cytochrome = tetrathionate + 2 H(+) + 2 Cytochromes-C-Reduced
Mass and charge balanced.
Compounds:
- thiosulfate (MNXM1094289; chebi:33542), HO3S2, charge -1, SMILES [H]SS(=O)(=O)[O-]
- an oxidized c-type cytochrome (MNXM230; metacycM:Cytochromes-C-Oxidized), C34H32FeN4O4S2*2, charge -1, SMILES [*]SC(C)C1=C(C)C2=CC3=C(C(C)S[*])C(C)=C4C=C5C(C)=C(CCC(=O)[O-])C6=[N+]5[Fe-]5(N7C(=CC1=[N+]25)C(C)=C(CCC(=O)[O-])C7=C6)N43
- tetrathionate (MNXM1781; chebi:15226), O6S4, charge -2, SMILES O=S(=O)([O-])SSS(=O)(=O)[O-]
- H(+) (MNXM1; mnx:PROTON), H, charge 1, SMILES [H+]
- Cytochromes-C-Reduced (MNXM537; seedM:cpd26785), C34H32FeN4O4S2*2, charge -2, SMILES [*]SC(C)C1=C(C)C2=CC3=C(C(C)S[*])C(C)=C4C=C5C(C)=C(CCC(=O)[O-])C6=[N+]5[Fe-2]5(N2C1=CC1=C(C)C(CCC(=O)[O-])=C([CH+]6)N15)N43
EC numbers: 1.8.2.2 (thiosulfate dehydrogenase)

The same reaction in each source database:
- ModelSEED rxn27320 (tetrathionate synthase; THIOSULFATE-DEHYDROGENASE-RXN.c; thiosulfate dehydrogenase; thiosulfate oxidase; thiosulfate-acceptor oxidoreductase; thiosulfate-oxidizing enzyme; thiosulfate:ferricytochrome-c oxidoreductase): 2 H2S2O3 + 2 Cytochromes-C-Oxidized = 2 H+ + Tetrathionate + 2 Cytochromes-C-Reduced
- ModelSEED rxn27321 (tetrathionate synthase; THIOSULFATE-DEHYDROGENASE-RXN.p; thiosulfate dehydrogenase; thiosulfate oxidase; thiosulfate-acceptor oxidoreductase; thiosulfate-oxidizing enzyme; thiosulfate:ferricytochrome-c oxidoreductase): 2 H2S2O3 + 2 Cytochromes-C-Oxidized = 2 H+ + Tetrathionate + 2 Cytochromes-C-Reduced
